RHEA:71691: glycyl-L-glutamate(out) + 2 H(+)(out) = glycyl-L-glutamate(in) + 2 H(+)(in)

Left side:
- glycyl-L-glutamate [Gly-Glu(1−)] (outside): CHEBI:73784; formula C7H11N2O5, charge -1; SMILES [NH3+]CC(=O)N[C@@H](CCC(=O)[O-])C(=O)[O-]
- 2 x H(+) [hydron] (outside): CHEBI:15378; formula H, charge 1; SMILES [H+]
Right side:
- glycyl-L-glutamate [Gly-Glu(1−)] (inside): CHEBI:73784; formula C7H11N2O5, charge -1; SMILES [NH3+]CC(=O)N[C@@H](CCC(=O)[O-])C(=O)[O-]
- 2 x H(+) [hydron] (inside): CHEBI:15378; formula H, charge 1; SMILES [H+]
Reaction SMILES (left to right): [NH3+]CC(=O)N[C@@H](CCC(=O)[O-])C(=O)[O-].[H+].[H+]>>[NH3+]CC(=O)N[C@@H](CCC(=O)[O-])C(=O)[O-].[H+].[H+]
Status: approved, transport across a membrane, chemically balanced.

Enzymes curated in Swiss-Prot (5 proteins, 5 organisms):
- Oryctolagus cuniculus (Rabbit): SLC15A1, Solute carrier family 15 member 1 (P36836; physiological direction left-to-right; experimental; PMID:9051570)
- Canis lupus familiaris (Dog) (Canis familiaris): SLC15A1, Solute carrier family 15 member 1 (Q8WMX5; physiological direction left-to-right; by similarity)
- Homo sapiens (Human): SLC15A1, Solute carrier family 15 member 1 (P46059; physiological direction left-to-right; by similarity)
- Mus musculus (Mouse): Slc15a1, Solute carrier family 15 member 1 (Q9JIP7; physiological direction left-to-right; by similarity)
- Rattus norvegicus (Rat): Slc15a1, Solute carrier family 15 member 1 (P51574; physiological direction left-to-right; by similarity)

Literature: PMID:9051570
